MNXR157209: Exchange of TyrValMet

Reaction: Tyrosyl-Valyl-Methionine (MNXM744970) [side 1] = Tyrosyl-Valyl-Methionine (MNXM744970) [side 2]
Mass and charge balanced. Transport between compartments.
Compounds:
- Tyrosyl-Valyl-Methionine (MNXM744970; biggM:tyrvalmet), C19H29N3O5S, charge 0, SMILES CSCC[C@@H](NC(=O)[C@@H](NC(=O)[C@H](N)CC1=CC=C(O)C=C1)C(C)C)C(=O)O

The same reaction in each source database:
- BiGG EX_tyrvalmet_e (Exchange of TyrValMet): Tyrosyl-Valyl-Methionine [model boundary] = Tyrosyl-Valyl-Methionine [extracellular]
